(Gal)2 (GlcNAc)4 (LFuc)2 (Man)3 (Asn)1
KEGG glycan G10708

Properties
  Mass: 1915.8 (Asn)
  Composition: (Gal)2 (GlcNAc)4 (LFuc)2 (Man)3 (Asn)1

Cross-references
  CCSD
  GlyTouCan: G76478FT
  JCGGDB: JCGG-STR029898
